A human signalling or metabolic network element (an asterisk marks a variant)

## Definition
(nsp1,nsp6,nsp13,ORF3a,ORF6,ORF7b,M) -| STAT1

## Steps
1. (nsp1,nsp6,nsp13,ORF3a,ORF6,ORF7b,M) (nsp1, nsp6, nsp13, 3a, SARS coronavirus accessory protein 6, 7b, M) inhibits STAT1.

## Perturbants
- K25011 (nsp1)  nsp1; SARS coronavirus host translation inhibitor nsp1
- K25016 (nsp6)  nsp6; SARS coronavirus non-structural protein 6
- K25022 (nsp13)  nsp13; SARS coronavirus helicase
- K24579 (ORF3a)  3a; SARS coronavirus accessory protein 3a
- K24580 (ORF6)  6; SARS coronavirus accessory protein 6
- K24582 (ORF7b)  7b; SARS coronavirus accessory protein 7b
- K24150 (M)  M; SARS coronavirus membrane protein

## Genes
- STAT1; signal transducer and activator of transcription 1 (GeneID 6772)

The network described above: SARS-CoV-2 nsp1/6/13, ORF3a/6/7b and M to IFN signaling pathway
KEGG network element N01321, Homo sapiens
Type: Pathogen

## Network maps
- TLR signaling (nt06517)
- SARS coronavirus 2 (SARS-CoV-2) (nt06171)

## Pathways
- Coronavirus disease - COVID-19 (hsa05171)

## Diseases
- COVID-19 (H02398)

## References
- Xia H et al. Evasion of Type I Interferon by SARS-CoV-2. Cell Rep 33:108234 (2020) doi:10.1016/j.celrep.2020.108234
- Harrison AG et al. Mechanisms of SARS-CoV-2 Transmission and Pathogenesis. Trends Immunol S1471-4906(20)30233-7 (2020) doi:10.1016/j.it.2020.10.004
- Yuen CK et al. SARS-CoV-2 nsp13, nsp14, nsp15 and orf6 function as potent interferon antagonists. Emerg Microbes Infect 9:1418-1428 (2020) doi:10.1080/22221751.2020.1780953
- Lei X et al. Activation and evasion of type I interferon responses by SARS-CoV-2. Nat Commun 11:3810 (2020) doi:10.1038/s41467-020-17665-9
